Organisms with evidence: Brassica napus, Glycine max, Hordeum vulgare, Oryza sativa, Pisum sativum, Ricinus communis, Solanum lycopersicum, Solanum tuberosum, Spinacia oleracea, Zea mays, Arabidopsis thaliana
Source: PlantCyc 17.0

Reactions in order (part 1 of 3):
1. sucrose + UDP + H+ <=> UDP-α-D-glucose + β-D-fructofuranose (EC 2.4.1.13)
   enzyme: sucrose synthase [Arabidopsis thaliana], encoded by SUS3 (AT4G02280); evidence: PMID 17257168, 20559653. Note: The SUS3 sucrose synthase appears to play an important role in carbohydrate metabolism during seed maturation. Analyses of a sus3 mutant revealed a deficiency in sucrose synthase activity 18 days after flowering. This is consistent with the observation that SUS3 transcript levels increase significantly during the late maturation stages of seed development [PMID 18635527, 18701523, 20559653, 17257168]. sus3 mutant plants have decreased starch levels during certain periods of embryonic development as well as decreased fatty acid concentrations. Many other metabolic perturbations were also observed in sus3 mutants during seed maturation.
   enzyme: sucrose synthase [Arabidopsis thaliana], encoded by SUS4 (AT3G43190), SUS6 (AT1G73370), SUS5 (AT5G37180); evidence: PMID 17257168
   enzyme: sucrose synthase [Oryza sativa], gene not recorded; inhibited by Cu2+, diethylpyrocarbonate, Zn2+, Fe2+, Ni2+; evidence: PMID 8220487, 10555303, 9784845. Note: Sucrose synthase catalyzes the reversible conversion of sucrose to UDP-glucose and fructose in vitro. In-vivo, it was suggested to only act in the break down of sucrose which is a initial step in starch and cell wall synthesis. Three genes have been isolated from rice which encode sucrose synthase RSuS1, RSuS2, and RSuS3. The tissue specific localization of the three gene products suggests that RSuS1 plays a role in sugar transportation to endosperm cells where the reaction catalyzed by RSuS3 provides precursors for starch synthesis. RSus2, which is ubiquitously expressed, may play a housekeeping role. Both homo- and hetero- tetrameric sucrose synthase have been found in rice.
   enzyme: sucrose synthase [Arabidopsis thaliana], encoded by SUS1 (AT5G20830); evidence: PMID 17257168, 10567234, 14367373, 8220487. Note: Sucrose synthase catalyzes the conversion of sucrose and UDP to UDP-glucose and fructose. Although the cleavage of sucrose by sucrose synthase was shown to be reversible, biochemical and physiological studies indicate that sucrose synthase acts only in the breakdown of sucrose in vivo. The SUS1 gene encoding sucrose synthase was isolated from Arabidopsis thaliana. It was shown that during anaerobiosis the increase in SUS1 mRNA levels correlated with an increase in sucrose synthase activity in the roots. At the time of this review the enzyme encoded by SUS1 has not been characterized.
   enzyme: sucrose synthase [Glycine max], encoded by G-6862; inhibited by UDP, UDP-α-D-glucose, α-D-glucopyranose, D-fructose; evidence: PMID 10525291. Note: Sucrose synthase is a homotetrameric enzyme that catalyzes the reversible UDP-dependent cleavage of sucrose into UDP-glucose and fructose. The resulting UDP-glucose and fructose are used in a variety of important metabolic pathways including glycolysis, starch biosynthesis and the synthesis of cellulose and callose. The sucrose synthase purified from the cytosolic fraction of soybean (Glycine max) was shown to perform both the cleavage and synthesis of sucrose in vitro. Optimum activity in the sucrose cleavage and synthesis directions was at pH 6 and pH 9.5, respectively. The divalent cations Ca2+, Mg2+ and Mn2+ all had a stimulatory effect on synthesis, the former two also stimulated the sucrose cleavage activity whereas the latter had an inhibitory effect. Moreover, the enzyme was shown to be very sensitive to inhibition by heavy metals.
   enzyme: sucrose synthase [Arabidopsis thaliana], encoded by SUS2 (AT5G49190); located in cytosol, plastid; evidence: PMID 17257168, 20559653, 10567234. Note: The SUS2 sucrose synthase appears to play an important role in carbohydrate metabolism during seed maturation. Although efforts to directly assay for enzyme activity failed due to problems with enzyme solubility, analyses of a sus2 mutant revealed a deficiency in sucrose synthase activity 12 and 15 days after flowering. There are some reports that SUS2 transcript levels are increased in leaves specifically by O(2) deficiency whereas other reports indicate that SUS2 is expressed only in seeds. Further exploration of the expression pattern during seed development indicated that SUS2 transcript and protein levels peak about 15 days after flowering, consistent with the loss of sucrose synthase activity in the sus2 mutant during this time period [PMID 18635527, 18701523, 20559653]. sus2 mutant plants have decreased starch levels during certain periods of embryonic development as well as decreased fatty acid concentrations, but they also have elevated total protein levels from 12 to 15 days after flowering. Many other metabolic perturbations were also discerned during this period of seed maturation.
2. UDP-α-D-glucose + pyrophosphate <=> α-D-glucopyranose 1-phosphate + UTP + H+ (EC 2.7.7.64, 2.7.7.9)
   enzyme: UDP-glucose pyrophosphorylase [Cucumis melo], gene not recorded. Note: Rapid galactose metabolism is required in the final stages of maturation of muskmelon (Cucumis melo L.) fruits. The free galactose liberated from the degradation of raffinose family oligosaccharides is first phosphorylated to galactose-1-phosphate. This compound is then converted to UDP-galactose by UDP-galactose pyrophosphorylase in the presence of UTP. The enzyme purified from Cucumis melo (fraction III) was also shown to have UDP-glucose pyrophosphorylase activity (incidentally, another fraction (fraction I) of the same preparation was shown to have UDP-glucose pyrophosphorylase activity but not UDP-galactose pyrophosphorylase activity).
   enzyme: UDP-glucose pyrophosphorylase [Arabidopsis thaliana], encoded by AT3G03250; evidence: PMID 11525517. Note: The expression of UDP-glucose pyrophosphorylase gene in Arabidopsis is upregulated by Pi-deficiency conditions.
   enzyme: UTP:glucose-1-phosphate uridylyltransferase [Arabidopsis thaliana], encoded by AT5G52560; evidence: PMID 16757173, 19509290. Note: USP is a UDP-sugar pyrophosphorylase with a broad substrate specificity [PMID 16757173, 17341835]. Therefore it is likely to participate in several related nucleotide sugar salvage pathways. It may also contribute to the de novo biosynthesis of UDP-GlcA via the UDP-α-D-glucuronate biosynthesis (from myo-inositol) pathway. In one study, it was shown to have a preference for α-D-glucuronate 1-phosphate in the forward direction and UDP-α-D-glucuronate in the reverse direction in vitro. The enzyme also had a strict preference for UTP as a nucleotide donor and required Mn2+ or Mg2+ but did not function with Ca2+. There is some disagreement about whether the enzyme acts on β-L-arabinose 1-phosphate and α-D-xylose 1-phosphate at physiologically relevant levels [PMID 16757173, 17341835]. There was also no direct characterization of the ability of USP to act on α-D-galacturonate 1-phosphate (GalA-1-P), however, if purified recombinant USP is added to a reaction mixture containing the products of GalAK, including GalA-1-P, then UDP-α-D-galacturonate is formed. Expression analysis indicates that USP transcripts are present in Arabidopsis seedlings, rosettes, and inflorescences and UDP-glucuronate pyrophosphorylase activity can also be detected in these organs and tissues although it cannot be conclusively attributed to USP.
   enzyme: glucose-1-phosphate uridylyltransferase [Arabidopsis thaliana], encoded by AT2G35020; evidence: PMID 20557289. Note: UDP-N-acetylglucosamine (UDP-GlcNAc) is an essential precursor for glycoprotein and glycolipid biosynthesis in plants and it can also serve as a regulatory modification on signaling proteins. This enzyme, GlcNAc1pUT2, is capable of synthesizing UDP-N-acetyl-α-D-glucosamine (UDP-GlcNAc) from UTP and N-acetyl-α-D-glucosamine 1-phosphate in vitro. It can also catalyze the reverse reaction using UDP-GlcNAc and the less common 4-epimer, UDP-N-acetyl-D-galactosamine (UDP-GalNAc). In addition, unlike the related protein GlcNAc1pUT1, this enzyme can also act on α-D-glucopyranose 1-phosphate.
   enzyme: UDP-D-glucose pyrophosphorylase [Pisum sativum], encoded by USP; activated by Mn2+, Mg2+; inhibited by pyrophosphate; evidence: PMID 15326166. Note: The Pisum sativum USP gene was shown to encode a UDP-sugar pyrophosphorylase (UTP:monosaccharide 1-phosphate uridylyltransferase). The enzyme appears to have a preference for galactose 1-phosphate and glucose 1-phosphate as substrates, but is also able to utilize several monosaccharides 1-phosphate including glucuronate 1-phosphate, arabinose 1-phosphate or xylose 1-phosphate. Comparatively, N-acetylglucosamine 1-phosphate is a poor substrate while mannose 1-phosphate and L-fucose 1-phosphate do not serve as substrates. The reaction is reversible and has an absolute requirement for divalent cations such as Mg2+ and Mn2+ for activity.
   enzyme: UDP-galactose/glucose pyrophosphorylase [Cucumis melo], encoded by UGGPase. Note: A cDNA clone was isolated from fruits of melon. The cDNA was recombinantly expressed in E.coli, purified and characterized. The cDNA encodes a gene UGGPase. Gene expression studies shows the enzyme to be activie in young fruits tissues. This enzyme can utilize both Glc-1-P and Gal-1-P as substrate to synthesize the respective nucleotide sugars.
3. α-D-glucopyranose 1-phosphate <=> D-glucopyranose 6-phosphate (EC 5.4.2.2)
   enzyme: α-phosphoglucomutase [Solanum tuberosum], gene not recorded; located in plastid; evidence: PMID 10929100. Note: Both cytosolic and plastidic isoforms of phosphoglucomutase are detected in the potato tuber. The cytosolic isoform accounts for about 55% of the total phosphoglucomutase activity, and the plastidic isoform accounts for the remaining 45%. Antisense blocking of the plastidic isoform caused significant reduction of tuber starch accumulation. It indicates that the plastidic phosphoglucomutase is important for amyloplast starch biosynthesis and that glucose-6-phosphate is its major precursor.
   enzyme: phosphoglucomutase [Arabidopsis thaliana], encoded by PGM (AT5G51820)
4. α-D-glucose 6-phosphate <=> β-D-fructofuranose 6-phosphate (EC 5.3.1.9)
   enzyme: glucose-6-phosphate isomerase [Spinacia oleracea], encoded by GPIS; evidence: PMID 9651529. Note: Higher plants have two isoforms of glucose-6-phosphate isomerase, a cytosolic enzyme and a chloroplast enzyme. Both have been purified from spinach. The protein sequences were used to clone the corresponding cDNAs.
   enzyme: phosphoglucose isomerase [Arabidopsis thaliana], encoded by PGI1 (AT4G24620); evidence: PMID 10806248. Note: An Arabidopsis mutant (pgi1-1) with a missense mutation of the PGI1 gene has a reduced plastidic phosphoglucose isomerase (PGI) activity representing only 6.5% of that of the wild-type. The mutant is deficient in starch synthesis.
   enzyme: phosphoglucose isomerase [Musa acuminata], gene not recorded; evidence: PMID 11758906. Note: A protein with phosphoglucose isomerase activity was partially purified from the pulp of peeled banana Musa acuminata fruits. In fact, the purification procedure revealed two pools with the same activity. Those pools were named Pool Sephacryl 1 (PGI1) and Pool Sephacryl 2 (PGI2), and represent protein fraction of higher and lower ionic strength, respectively. PGI1 has an pI value of 5.15. The activities of both pools are relatively similar (in the 700-900 μmol glucose 6-phosphate.h^-1 range) but differ in terms of heat-resistance, with PGI1 being most heat-resistant (70% of original activity remains after 10 min at 56°C).
   enzyme: phosphoglucose isomerase [Musa acuminata], gene not recorded; evidence: PMID 11758906. Note: A protein with phosphoglucose isomerase activity was partially purified from the pulp of peeled banana Musa acuminata fruits. In fact, the purification procedure revealed two pools with the same activity. Those pools were named Pool Sephacryl 1 (PGI1) and Pool Sephacryl 2 (PGI2), and represent protein fraction of higher and lower ionic strength, respectively. PGI2 has an pI value of 6.41. The activities of both pools are relatively similar (in the 700-900 μmol glucose 6-phosphate.h^-1 range) but differ in terms of heat-resistance, with PGI2 being least heat-resistant (30% of original activity remains after 10 min at 56°C).
   enzyme: phosphohexose isomerase [Triticum aestivum], gene not recorded; inhibited by Hg2+, D-gluconate 6-phosphate (competitive), Ni2+, Zn2+, D-ribose 5-phosphate (competitive), D-ribulose 5-phosphate (competitive), Sr2+, Cd2+; evidence: PMID 2341161. Note: An amyloplastic protein with phosphohexose isomerase activity was partially purified from the immature endosperm of wheat (Triticum aestivum) grains collected 26 days after anthesis. The enzyme was purified 133-fold, and its kinetic characteristics were determined. Although the enzyme showed a pH optimum around 8.6, it retained a relatively high activity upto pH 10.0. The enzyme displayed typical hyperbolical kinetics with both β-D-glucose 6-phosphate and β-D-fructofuranose 6-phosphate. pH affected the Km (F6P): whereas the Km (F6P) remained the same at pH 7.0 and 8.6, its value was much higher (390 μM) at pH 9.5. The purified enzyme was stable at 4 C for more than a month and did not lost any activity when incubated at 40 C for 15 min, but lost 50% activity at 55 C. The F6P/G6P ratio was determined as approximately 3:1, suggesting that this enzyme is involved in starch biosynthesis. A number of inhibitors were tested, out of which only D-gluconate 6-phosphate (Ki 180 μM), D-ribose 5-phosphate (Ki 140 μM) and D-ribulose 5-phosphate (Ki 130 μM) were physiologically significant. A number of pentose phosphate pathway intermediates did show inhibitory activity towards the enzyme, which was however not deemed physiologically significant.
5. β-D-fructofuranose + ATP => H+ + β-D-fructofuranose 6-phosphate + ADP (EC 2.7.1.4)
   enzyme: fructokinase [Arabidopsis thaliana], encoded by AT1G50460, AT1G47840, AT3G20040, AT4G37840
   enzyme: hexokinase [Arabidopsis thaliana], encoded by HXK1 (AT4G29130); evidence: PMID 10402427, 9014361, 16376570. Note: The Arabidopsis thaliana gene HXK1 was selected for its ability to complement the phenotype of the hxk1 hxk2 yeast double mutant, which completely lacks hexokinase (HXK) activity. The gene allowed the recombinant yeast strains to grown on media supplemented with fructose. In spite of their ability to confer fructose utilization to the recombinant yeast, the enzyme encoded by this gene is unlikely to be a fructokinase as it is able to phosphorylate glucose (data not shown ). However, a later study showed that the enzyme was indeed able to catalyze the phosphorylation of both glucose and fructose, although the enzyme shows a definite preference for the former.
   enzyme: fructokinase [Nicotiana tabacum], encoded by Hxk2; evidence: PMID 15670855. Note: A cDNA was isolated from a cDNA library of Nicotiana tabacum leaves. The protein was shown to be targeted to the stroma of tobacco chloroplasts in in vitro assays. The protein is processed from a precursor size of 55 kDa to a mature size of 52 kDa. The gene, placed under control of the constitutive 35S CaMV promoter, was transformed into tobacco plants where it was shown to lead to up to sixfold increase in hexokinase activity. The enzyme activity was tested for its substrate specificity. The enzyme was shown to be able to catalyze the phosphorylation of glucose, fructose and mannose.
   enzyme: fructokinase [Hordeum vulgare], gene not recorded (protein fructokinase-II). Note: The metabolism of fructose from sucrose involves in its first step the irreversible phosphorylation of fructose by fructokinases. The purification of fructokinases from barley leaf extract led to the isolation of three isoenzymes designated fructokinase Ia and Ib and fructokinase II (FK-Ia, FK-Ib and FK-II), which were shown to allow the conversion of fructose into fructose-6-phosphate. Although these enzymes were isolated from highly purified preparations, they were not entirely homogeneous. Unlike FK-Ia and FK-Ib, the regulation of FK-II activity is not dependent upon fructose levels. At 20 mM concentration, fructose only slightly inhibits FK-II activity. This potentially indicates that the activity of FK-II might predominate when in vivo fructose concentrations are elevated. It was also shown that although FK-II could use UTP instead of ATP, it would do so with a Km 10-fold higher than that for ATP but a Vmax 5-fold lower. The enzyme activity was shown to require a monovalent cation (K+). Sucrose, glucose, fructose-1,6-biphosphate and glucose-1,6-biphosphate were shown to have no effect on the activity of FK-Ia when ATP and fructose were used as substrates.
   enzyme: fructokinase [Hordeum vulgare], gene not recorded (protein fructokinase-Ib); inhibited by D-fructose. Note: The metabolism of fructose from sucrose involves in its first step the irreversible phosphorylation of fructose by fructokinases. The purification of fructokinases from barley leaf extract led to the isolation of three isoenzymes designated fructokinase Ia and Ib and fructokinase II (FK-Ia, FK-Ib and FK-II), which were shown to allow the conversion of fructose into fructose-6-phosphate. Although these enzymes were isolated from highly purified preparations, they were not entirely homogeneous. The regulation of FK-Ib activity is highly dependent upon fructose levels. At 20 mM concentration, fructose inhibits FK-Ib activity. It was also shown that FK-Ib could use UTP instead of ATP with a Km about 10-fold that for ATP and a Vmax about 50% than that for ATP. The enzyme activity was shown to require a monovalent cation (K+). Sucrose, glucose, fructose-1,6-biphosphate and glucose-1,6-biphosphate were shown to have no effect on the activity of FK-Ib when ATP and fructose were used as substrates.
   enzyme: fructokinase [Hordeum vulgare], gene not recorded (protein fructokinase-Ia); inhibited by D-fructose. Note: The metabolism of fructose from sucrose involves in its first step the irreversible phosphorylation of fructose by fructokinases. The purification of fructokinases from barley leaf extract led to the isolation of three isoenzymes designated fructokinase Ia and Ib and fructokinase II (FK-Ia, FK-Ib and FK-II), which were shown to allow the conversion of fructose into fructose-6-phosphate. Although these enzymes were isolated from highly purified preparations, they were not entirely homogeneous. The regulation of FK-Ia activity is highly dependent upon fructose levels. At 20 mM concentration, fructose inhibits FK-Ia activity. It was also shown that although FK-Ia could use UTP instead of ATP, it would do so with a Km 5-fold higher than that for ATP but a Vmax 5-fold lower. The enzyme activity was shown to require a monovalent cation (K+). Sucrose, glucose, fructose-1,6-biphosphate and glucose-1,6-biphosphate were shown to have no effect on the activity of FK-Ia when ATP and fructose were used as substrates.
   enzyme: fructokinase [Solanum lycopersicum], gene not recorded (protein fructokinase I); inhibited by D-fructose, β-D-fructofuranose 6-phosphate (noncompetitive). Note: The metabolism of fructose from sucrose involves in its first step the irreversible phosphorylation of fructose by fructokinases. The purification of fructokinases from young tomatoes led to the isolation of two isoenzymes designated fructokinase I and II (FKI and FKII), which were shown to allow the conversion of fructose into fructose-6-phosphate. The regulation of FKI activity is highly dependent upon fructose levels. At low levels (0.05-0.2 mM) fructose acts as a non-competitive inhibitor with respect to ATP. This inhibition changed to uncompetitive when higher concentrations (0.5-10 mM) of fructose were used. These data indicated that substrate addition is ordered, with ATP being added first. Similarly, ADP acted as a non-competitive inhibitor with respect to ATP in 0.5 mM fructose and as an uncompetitive inhibitor in 3 mM fructose. Fructose-6-phosphate only acted as a weak non-competitive inhibitor with respect to fructose. This enzyme was shown to have two isoelectric points of 6.42 and 6.55.
   enzyme: fructokinase [Solanum lycopersicum], gene not recorded (protein fructokinase (recombinant)); inhibited by β-D-fructofuranose 6-phosphate (noncompetitive), D-fructose
   enzyme: fructokinase [Solanum lycopersicum], gene not recorded (protein fructokinase II); inhibited by ADP, β-D-fructofuranose 6-phosphate (noncompetitive), D-fructose. Note: The metabolism of fructose from sucrose involves in its first step the irreversible phosphorylation of fructose by fructokinases. The purification of fructokinases from young tomatoes led to the isolation of two isoenzymes designated fructokinase I and II (FKI and FKII), which were shown to allow the conversion of fructose into fructose-6-phosphate. The regulation of FKII activity is highly dependent upon fructose levels. At low levels (0.05-0.2 mM) fructose acts as a non-competitive inhibitor with respect to ATP. This inhibition changed to uncompetitive when higher concentrations (0.5-10 mM) of fructose were used. These data indicated that substrate addition is ordered, with ATP being added first. Similarly, ADP acted as a non-competitive inhibitor with respect to ATP in 0.5 mM fructose and as an uncompetitive inhibitor in 3 mM fructose. Fructose-6-phosphate only acted as a weak non-competitive inhibitor with respect to fructose. This enzyme was shown to have two isoelectric points of 6.07 and 6.55.
   follows step 1
6. β-D-fructofuranose 1,6-bisphosphate + H2O => β-D-fructofuranose 6-phosphate + phosphate (EC 3.1.3.11)
   enzyme: fructose-1,6-bisphosphatase [Arabidopsis thaliana], encoded by FINS1 (AT1G43670); evidence: PMID 21253566, 10998187, 18811733, 1849642. Note: FINS1 is a fructose-1,6-bisphosphatase based on enzymatic assays performed on Arabidopsis thaliana col protoplasts overexpressing FINS1. Mutation of two conserved serine residues (S126A, S127A) abolishes the enzyme's catalytic activity. Unlike its chloroplastic counterpart cpFBP, FINS1 likely plays a role in sucrose cytosolic metabolism in the light. Therefore, it is not surprising that fins1 mutants have reduced levels of sucrose and have elevated levels of starch during the day. This enzyme, in addition to catalyzing the formation of D-fructose-6-phosphate, appears to play a role in fructose-mediated signaling that is independent of its enzymatic activity. In addition, atcfbp-1 mutants have reduced photosynthetic rates. Although FINS1 is expected to be cytosolic, a GFP-tagged version localizes to the cytoplasm and the nucleus. It is unclear whether its signaling function depends on its nuclear localization. FBPase enzymes typically exist as homotetrameric complexes, but this has not yet been experiementally verified for FINS1. In addition, these enzymes are typically subject to allosteric inhibition by β-D-fructose 2,6-bisphosphate and AMP.
   enzyme: fructose 1,6-bisphosphatase [Arabidopsis thaliana], encoded by HCEF1 (AT3G54050); evidence: PMID 18811733, 1849642, 10581254. Note: Note: The information concerning this enzyme described below was determined using HCEF1 from Arabidopsis thaliana. However, there is no strong evidence that sequence of the HCEF1 protein from Arabidopsis thaliana is notably different from the protein sequence for Arabidopsis thaliana, therefore it seems likely the the proteins will behave in the same manner. HCEF1 is a chloroplastic fructose 1,6-bisphosphatase (FBPase)[PMID 15028209, 16207701, 15448173]. This enzyme likely plays a role in the Calvin-Benson-Bassham cycle in the stroma of the chloroplast [PMID 16207701, 15448173]. Although it is not predicted to have a direct role in cytosolic sucrose formation (which involves the cytosolic FBP), plants with reduced levels of HCEF1 have increased levels of sucrose. They also have net higher photosynthetic rates and higher cyclic electron flow [PMID 20081115, 15448173], in contrast to plants with reduced cytosolic FBP that exhibit a reduction in photosynthesis. FBPase enzymes typically exist as homotetrameric complexes, but this has not yet been experiementally verified for HCEF1. In addition, these enzymes are typically subject to allosteric inhibition by β-D-fructose 2,6-bisphosphate and AMP. Although the cytosolic and chloroplastic versions of this protein are structurally quite similar, the chloroplastic isoforms typically have an extra loop of 20–30 amino acids that contains three cysteines that are required for the disulfide bridge that allows for light-mediated redox-based regulation of this enzyme.
   follows step 7

Pathway name: superpathway of anaerobic sucrose degradation (part 1 of 3)

Identifier: PWY-7345
Pathway class: Sucrose Degradation
Sub-pathways: sucrose degradation II (sucrose synthase); pyruvate fermentation to (S)-lactate; glycolysis II (from fructose 6-phosphate); pyruvate fermentation to ethanol II
Expected taxonomic range: Viridiplantae
References: PMID 11787018, 7418006, 12509333

Summary:
Oxygen deprivation is a primary stress in plants subjected to flooding. Under low oxygen tensions, plants modify several aspects of their metabolism, in particular by shifting from respiratory to fermentative energy production. Increased activity of the ethanol fermentation pathway from pyruvate allows reoxidation of NADH produced in glycolysis, thus enabling the plant to generate ATP independent of oxidative phosphorylation [PMID 11787018]. Anaerobic treatment of maize seedling was shown to drastically alter the profile of total protein synthesis. In an anaerobic environment 20 proteins, which account for more than 70% of the total translation, are selectively synthesized [PMID 7418006]. Most of the anaerobic proteins identified were found to be enzymes of glycolysis or sugar-phosphate metabolism: sucrose synthase, aldolase, pyruvate decarboxylase, enolase, glucose-6-phosphate isomerase, glyceraldehyde-3-phosphate dehydrogenase, alcohol dehydrogenase [PMID 12509333]. Under anaerobic conditions, sucrose is mobilized from several other pathways to enter glycolysis via its conversion to glucose and fructose. Whereas in an aerobic environment pyruvate, the end-product of glycolysis, is metabolized into acetyl-CoA and carbon dioxide, under anaerobic conditions, pyruvate is metabolized to form either lactate or ethanol. Evidence suggests that the reduction of pyruvate to lactate by lactate dehydrogenase is a minor pathway in plants. Indeed, the lowering of pH concomitant with lactate accumulation is likely to switch off lactate production whilst activating pyruvate decarboxylase involved in the conversion of pyruvate to acetaldehyde, in turn metabolized to ethanol by alcohol dehydrogenase.
